CACNG6: pathway-derived functional interactions
Reactome functional interaction network. Organism: Homo sapiens.

- CACNG6 is functionally linked, without direction, to [same complex] CACNA1C, CACNA2D2, CACNB1, CACNB2.